*Transport, Extracellular in Trypanosoma cruzi Dm28c
Subsystem of iIS312_Trypomastigote, a genome-scale metabolic model of Trypanosoma cruzi Dm28c. It holds 34 reactions.

- Choline [extracellular space] + H+ [extracellular space] ⇌ Choline [cytosol] + H+ [cytosol]. Choline transport via proton symport, no gene assigned. Rhea 28843, 28845; MetaNetX MNXR96692.
- L-Arginine [extracellular space] + H+ [extracellular space] ⇌ L-Arginine [cytosol] + H+ [cytosol]. L arganine reversible transport via proton symport, no gene assigned. MetaNetX MNXR95953.
- H+ [extracellular space] + L-Histidine [extracellular space] ⇌ H+ [cytosol] + L-Histidine [cytosol]. L histidine reversible transport via proton symport, no gene assigned. Rhea 37049, 37050; MetaNetX MNXR100645.
- H+ [extracellular space] + L-Isoleucine [extracellular space] ⇌ H+ [cytosol] + L-Isoleucine [cytosol]. L isoleucine reversible transport via proton symport, no gene assigned. MetaNetX MNXR100822.
- H+ [extracellular space] + L-Leucine [extracellular space] ⇌ H+ [cytosol] + L-Leucine [cytosol]. L leucine reversible transport via proton symport, no gene assigned. MetaNetX MNXR101055.
- H+ [extracellular space] + L-Lysine [extracellular space] ⇌ H+ [cytosol] + L-Lysine [cytosol]. L lysine reversible transport via proton symport, no gene assigned. Rhea 28913, 28914; MetaNetX MNXR101266.
- H+ [extracellular space] + L-Phenylalanine [extracellular space] ⇌ H+ [cytosol] + L-Phenylalanine [cytosol]. L phenylalanine reversible transport via proton symport, no gene assigned. Rhea 28926, 28923; MetaNetX MNXR102635.
- D-Alanine [extracellular space] + H+ [extracellular space] ⇌ D-Alanine [cytosol] + H+ [cytosol]. D-alanine transport via proton symport, no gene assigned. Rhea 28903, 28904; MetaNetX MNXR97135.
- L-Alanine [extracellular space] + H+ [extracellular space] ⇌ L-Alanine [cytosol] + H+ [cytosol]. L alanine reversible transport via proton symport, no gene assigned. Rhea 29446, 29444; MetaNetX MNXR95704.
- Ergosterol [extracellular space] ⇌ Ergosterol [cytosol]. Ergosterol reversible transport, no gene assigned. MetaNetX MNXR97950.
- Guanine [extracellular space] + H+ [extracellular space] → Guanine [cytosol] + H+ [cytosol]. Guanine reversible transport via proton symport, no gene assigned. MetaNetX MNXR100466.
- H+ [extracellular space] + L-Serine [extracellular space] ⇌ H+ [cytosol] + L-Serine [cytosol]. L serine reversible transport via proton symport, no gene assigned. Rhea 28888, 28887; MetaNetX MNXR104352.
- H+ [extracellular space] + Uracil [extracellular space] → H+ [cytosol] + Uracil [cytosol]. Uracil transport in via proton symport, no gene assigned. Rhea 29242, 29239; MetaNetX MNXR105148.
- H+ [extracellular space] + L-Methionine [extracellular space] ⇌ H+ [cytosol] + L-Methionine [cytosol]. L methionine reversible transport via proton symport, no gene assigned. MetaNetX MNXR101490.
- H+ [extracellular space] + L-Proline [extracellular space] ⇌ H+ [cytosol] + L-Proline [cytosol]. L proline reversible transport via proton symport, no gene assigned. Rhea 28963, 28964; MetaNetX MNXR103211.
- H+ [extracellular space] + L-Threonine [extracellular space] ⇌ H+ [cytosol] + L-Threonine [cytosol]. L threonine reversible transport via proton symport, no gene assigned. Rhea 28886, 28885; MetaNetX MNXR104850.
- L-Glutamine [extracellular space] + H+ [extracellular space] ⇌ L-Glutamine [cytosol] + H+ [cytosol]. L glutamine reversible transport via proton symport, no gene assigned. MetaNetX MNXR100260.
- L-Glutamate [extracellular space] + H+ [extracellular space] ⇌ L-Glutamate [cytosol] + H+ [cytosol]. L glutamate transport via proton symport  reversible, no gene assigned. MetaNetX MNXR100300.
- Glycine [extracellular space] + H+ [extracellular space] ⇌ Glycine [cytosol] + H+ [cytosol]. Glycine reversible transport via proton symport, no gene assigned. Rhea 28901, 28902; MetaNetX MNXR100368.
- H+ [extracellular space] + L-Valine [extracellular space] ⇌ H+ [cytosol] + L-Valine [cytosol]. L valine reversible transport via proton symport, no gene assigned. MetaNetX MNXR105188.
- L-Asparagine [extracellular space] + H+ [extracellular space] ⇌ L-Asparagine [cytosol] + H+ [cytosol]. L asparagine reversible transport via proton symport, no gene assigned. MetaNetX MNXR96066.
- L-Aspartate [extracellular space] + H+ [extracellular space] ⇌ L-Aspartate [cytosol] + H+ [cytosol]. L aspartate reversible transport via proton symport, no gene assigned. MetaNetX MNXR96106.
- L-Cysteine [extracellular space] + H+ [extracellular space] ⇌ L-Cysteine [cytosol] + H+ [cytosol]. L cysteine reversible transport via proton symport, no gene assigned. MetaNetX MNXR97027.
- Citrate [extracellular space] + H+ [extracellular space] ⇌ Citrate [cytosol] + H+ [cytosol]. Citrate reversible transport via symport, no gene assigned. Rhea 32126, 32123; MetaNetX MNXR96746.
- Acetate [extracellular space] + H+ [extracellular space] ⇌ Acetate [cytosol] + H+ [cytosol]. Acetate reversible transport via proton symport, no gene assigned. MetaNetX MNXR95429.
- Reduced glutathione [extracellular space] ⇌ Reduced glutathione [cytosol]. Glutathione transport, no gene assigned. MetaNetX MNXR100449.
- Hydrogen sulfide [cytosol] ⇌ Hydrogen sulfide [extracellular space]. H2s transport (diffusion), no gene assigned. MetaNetX MNXR100494.
- Nicotinate [extracellular space] ⇌ Nicotinate [cytosol]. Nicotinic acid transport, no gene assigned. MetaNetX MNXR101808.
- H+ [extracellular space] + Myo-Inositol [extracellular space] ⇌ H+ [cytosol] + Myo-Inositol [cytosol]. Inositol transport in via proton symport, no gene assigned. MetaNetX MNXR100841.
- Nicotinamide [extracellular space] ⇌ Nicotinamide [cytosol]. Nicotinamide acid uptake, no gene assigned. MetaNetX MNXR101918.
- Ammonia [cytosol] ⇌ Ammonia [extracellular space]. Nh3 transport, extracellular, no gene assigned.
- ATP C10H12N5O13P3 [cytosol] + Deoxyribose [extracellular space] + H2O [cytosol] → ADP C10H12N5O10P2 [cytosol] + Deoxyribose [cytosol] + H+ [cytosol] + Phosphate [cytosol]. Deoxyribose transport via ABC system, no gene assigned. MetaNetX MNXR97782.
- H+ [extracellular space] + Thymine [cytosol] ⇌ H+ [cytosol] + Thymine [extracellular space]. Thymine reversible transport via proton antiport, no gene assigned. MetaNetX MNXR104854.
- H+ [extracellular space] + Hypoxanthine [extracellular space] → H+ [cytosol] + Hypoxanthine [cytosol]. Hypoxanthine reversible transport via proton symport, no gene assigned. MetaNetX MNXR100748.